Pathway figure: NME1 regulates Hippo pathway activity via ARHGAP17–CDC42–PAK–cytoskeleton axis
Paper: Histidine phosphorylation of NME1 regulates the Hippo pathway via the ARHGAP17–CDC42–cytoskeleton axis. Xian Liu, et al. Life Med. 2026 Feb;5(1). PMC13070683, F6
Automatic matches of the figure's words to Homo sapiens gene names (unchecked): LATS2, LATS1, NME1, RHO, ARHGAP17, SAV1, MST1, CDC42, TEAD1, TEAD4, TEAD2, TEAD3

Caption: NME1 regulates Hippo pathway activity via ARHGAP17–CDC42–PAK–cytoskeleton axis. Mechanical cues such as extracellular matrix (ECM) stiffness, GPCR signaling, and flow regulate the Hippo pathway through both canonical kinase cascades (left) and Rho GTPase-mediated cytoskeletal remodeling (right). NME1 promotes histidine phosphorylation-dependent interaction with ARHGAP17, a CDC42-specific GTPase-activating protein (GAP), leading to increased CDC42-GTP levels. Activated CDC42 engages PAK to regulate F-actin dynamics, which modulate YAP/TAZ phosphorylation and localization. Canonical Hippo kinases (MST1/2, LATS1/2) phosphorylate and inhibit YAP/TAZ, preventing their nuclear accumulation and TEAD-mediated gene transcription. This model highlights the role of NME1 as an upstream regulator linking cytoskeletal remodeling to Hippo signaling
